TSC1-TSC2 (Tuberous sclerosis complex)
Signalling relations curated in SPIKE. Organism: Homo sapiens.

Complex with members: TSC1, TSC2
Upstream: Akt inhibits (-) TSC1-TSC2 by phosphorylation, acting on TSC2 [Inoki 2002, PMID 12172553]
Downstream: TSC1-TSC2 inhibits (-) RHEB. The TSC1/TSC2 heterodimer, through a critical GTPase activating protein (GAP) domain located in TSC2, facilitates the hydrolysis GTP to GDP and switches Rheb from an active GTP-boundstate to an inactive GDP-bound state, and thus inhibits the
function of mTOR [Wu 2007, PMID 18075516]
Downstream: TSC1-TSC2 inhibits (-) MTOR [Inoki 2002, PMID 12172553]
Downstream: TSC1-TSC2 inhibits (-) Axin/GSK3  by physical interaction, acting on GSK3B [Mak 2005, PMID 15972957]